PTK2: innate immunity interactions
Curated in InnateDB. Organism: Homo sapiens.

- CD36 interacts with PTK2 (physical association). coimmunoprecipitation, amelanotic melanoma cell line, PMID 20037584
- GRB2 interacts with PTK2 (physical association). coimmunoprecipitation, platelet, blood platelet, PMID 10749687; affinity chromatography technology, PMID 12558988; affinity chromatography technology, PMID 10806474; two hybrid, PMID 21900206
- PKD1 physically interacts with PTK2 (physical interaction). cosedimentation through density gradient, collecting duct, PMID 11113628
- PTK2 interacts with Cd36 (physical association). anti tag coimmunoprecipitation, endothelial cell, umbilical vein endothelial cell line, PMID 20037584
- PTK2 interacts with ITGB1 (physical association). coimmunoprecipitation, fibroblast, osteosarcoma cell line, PMID 19889638
- PTK2 interacts with LYN (physical association). affinity chromatography technology, PMID 9169439
- PTK2 interacts with SELE (physical association). affinity chromatography technology, PMID 8609175; coimmunoprecipitation, endothelial cell, umbilical vein endothelial cell line, PMID 8609175
- PTK2 interacts with SLC9A3R1 (physical association). pull down, glioblastoma cell line, PMID 15161943
- PTK2 physically interacts with PAK1 (physical interaction). anti bait coimmunoprecipitation, endothelial cell, umbilical vein, PMID 11278553
- PXN physically interacts with PTK2 (physical interaction). coimmunoprecipitation, collecting duct, PMID 11113628; unspecified method, PMID 10545505; pull down, PMID 9054445; pull down, PMID 11919182; pull down, PMID 8922390; pull down, PMID 9422762; pull down, PMID 10330411
- Phosphorylation of PTK2 by SRPK1 (phosphorylation reaction; SRPK1 as enzyme, PTK2 as enzyme target). protein kinase assay, PMID 23602568
- RB1CC1 interacts with PTK2 (physical association). coimmunoprecipitation, epithelial cell, breast adenocarcinoma cell line, PMID 12221124; affinity chromatography technology, PMID 10769033
- SHC1 interacts with PTK2 (physical association). coimmunoprecipitation, platelet, blood platelet, PMID 10749687; affinity chromatography technology, PMID 11980671